SBML model, repository luiz-ladeira/reactome_to_celldesigner_converter: pathway_191273 (part 2 of 2)

Organism: Homo sapiens
Publication: PMID 16054061, PMID 1390320, PMID 12668600, PMID 11969204, PMID 3524618
Annotated as: Reactome R-ALL-70106, Reactome R-HSA-191273, GO:0006695

[Complex:species_9705595] Invalid miriam uri: https://www.guidetopharmacology.org/GRAC/LigandDisplayForward?ligandId=2955 [Complex:species_9705595] Invalid miriam uri: https://www.guidetopharmacology.org/GRAC/LigandDisplayForward?ligandId=2954 [Complex:species_9705595] Invalid miriam uri: https://www.guidetopharmacology.org/GRAC/LigandDisplayForward?ligandId=2960 [Complex:species_9705595] Invalid miriam uri: https://www.guidetopharmacology.org/GRAC/LigandDisplayForward?ligandId=2739 [Complex:species_9705595] Invalid miriam uri: https://www.guidetopharmacology.org/GRAC/LigandDisplayForward?ligandId=2950 [Complex:species_9705595] Invalid miriam uri: https://www.guidetopharmacology.org/GRAC/LigandDisplayForward?ligandId=2953 [Complex:species_9705595] Invalid miriam uri: https://www.guidetopharmacology.org/GRAC/LigandDisplayForward?ligandId=2949 [Complex:species_9705595] Invalid miriam uri: https://www.guidetopharmacology.org/GRAC/LigandDisplayForward?ligandId=2951 [Complex:species_9705595] Invalid miriam uri: https://www.guidetopharmacology.org/GRAC/LigandDisplayForward?ligandId=3035 [Complex:species_9717836] Invalid miriam uri: https://www.guidetopharmacology.org/GRAC/LigandDisplayForward?ligandId=3176 [Complex:species_9717836] Invalid miriam uri: https://www.guidetopharmacology.org/GRAC/LigandDisplayForward?ligandId=3059 [Complex:species_9717836] Invalid miriam uri: https://www.guidetopharmacology.org/GRAC/LigandDisplayForward?ligandId=7259 [Complex:species_9717836] Invalid miriam uri: https://www.guidetopharmacology.org/GRAC/LigandDisplayForward?ligandId=3141 [Complex:species_9717836] Invalid miriam uri: https://www.guidetopharmacology.org/GRAC/LigandDisplayForward?ligandId=3177 [Complex:species_9717836] Invalid miriam uri: https://www.guidetopharmacology.org/GRAC/LigandDisplayForward?ligandId=3164 [Drug:species_9717840] Invalid miriam uri: https://www.guidetopharmacology.org/GRAC/LigandDisplayForward?ligandId=3176 [Drug:species_9717840] Invalid miriam uri: https://www.guidetopharmacology.org/GRAC/LigandDisplayForward?ligandId=3059 [Drug:species_9717840] Invalid miriam uri: https://www.guidetopharmacology.org/GRAC/LigandDisplayForward?ligandId=7259 [Drug:species_9717840] Invalid miriam uri: https://www.guidetopharmacology.org/GRAC/LigandDisplayForward?ligandId=3141 [Drug:species_9717840] Invalid miriam uri: https://www.guidetopharmacology.org/GRAC/LigandDisplayForward?ligandId=3177 [Drug:species_9717840] Invalid miriam uri: https://www.guidetopharmacology.org/GRAC/LigandDisplayForward?ligandId=3164 [Drug:species_9705575] Invalid miriam uri: https://www.guidetopharmacology.org/GRAC/LigandDisplayForward?ligandId=2955 [Drug:species_9705575] Invalid miriam uri: https://www.guidetopharmacology.org/GRAC/LigandDisplayForward?ligandId=2954 [Drug:species_9705575] Invalid miriam uri: https://www.guidetopharmacology.org/GRAC/LigandDisplayForward?ligandId=2960 [Drug:species_9705575] Invalid miriam uri: https://www.guidetopharmacology.org/GRAC/LigandDisplayForward?ligandId=2739 [Drug:species_9705575] Invalid miriam uri: https://www.guidetopharmacology.org/GRAC/LigandDisplayForward?ligandId=2950 [Drug:species_9705575] Invalid miriam uri: https://www.guidetopharmacology.org/GRAC/LigandDisplayForward?ligandId=2953 [Drug:species_9705575] Invalid miriam uri: https://www.guidetopharmacology.org/GRAC/LigandDisplayForward?ligandId=2949 [Drug:species_9705575] Invalid miriam uri: https://www.guidetopharmacology.org/GRAC/LigandDisplayForward?ligandId=2951 [Drug:species_9705575] Invalid miriam uri: https://www.guidetopharmacology.org/GRAC/LigandDisplayForward?ligandId=3035 [Reaction:reaction_191323] Invalid miriam uri: https://www.rhea-db.org/rhea/10189 [Reaction:reaction_9755937] Invalid miriam uri: https://www.rhea-db.org/rhea/33919 [Reaction:reaction_8848215] Invalid miriam uri: https://www.rhea-db.org/rhea/21037 [Reaction:reaction_194674] Invalid miriam uri: https://www.rhea-db.org/rhea/18563 [Reaction:reaction_191380] Invalid miriam uri: https://www.rhea-db.org/rhea/17066 [Reaction:reaction_6807055] Invalid miriam uri: https://www.rhea-db.org/rhea/23984 [Reaction:reaction_194698] Invalid miriam uri: https://www.rhea-db.org/rhea/18561 [Reaction:reaction_191322] Invalid miriam uri: https://www.rhea-db.org/rhea/22409 [Reaction:reaction_191422] Invalid miriam uri: https://www.rhea-db.org/rhea/16342 [Reaction:reaction_9717834] Invalid miriam uri: https://www.rhea-db.org/rhea/22409 [Reaction:reaction_191303] Invalid miriam uri: https://www.rhea-db.org/rhea/19362 [Reaction:reaction_196417] Invalid miriam uri: https://www.rhea-db.org/rhea/36391 [Reaction:reaction_191402] Invalid miriam uri: https://www.rhea-db.org/rhea/22233 [Reaction:reaction_191382] Invalid miriam uri: https://www.rhea-db.org/rhea/23285 [Reaction:reaction_8952137] Invalid miriam uri: https://www.rhea-db.org/rhea/67969 [Reaction:reaction_191405] Invalid miriam uri: https://www.rhea-db.org/rhea/22673 [Reaction:reaction_195664] Invalid miriam uri: https://www.rhea-db.org/rhea/34003 [Reaction:reaction_196402] Invalid miriam uri: https://www.rhea-db.org/rhea/46740 [Reaction:reaction_6807064] Invalid miriam uri: https://www.rhea-db.org/rhea/36399 [Reaction:reaction_6807052] Invalid miriam uri: https://www.rhea-db.org/rhea/15283 [Reaction:reaction_9717830] Invalid miriam uri: https://www.rhea-db.org/rhea/19362 [Reaction:reaction_194632] Invalid miriam uri: https://www.rhea-db.org/rhea/33459 [Reaction:reaction_191414] Invalid miriam uri: https://www.rhea-db.org/rhea/23733 [Reaction:reaction_5250531] Invalid miriam uri: https://www.rhea-db.org/rhea/39747 [Reaction:reaction_191352] Invalid miriam uri: https://www.rhea-db.org/rhea/15991 [Reaction:reaction_195690] Invalid miriam uri: https://www.rhea-db.org/rhea/34000 [Reaction:reaction_191366] Invalid miriam uri: https://www.rhea-db.org/rhea/14621

- 4C4MZYMOL [endoplasmic_space_reticulum_space_lumen]: symbol s_id_layout_143; simple molecule; initial 0; CHEBI:63842; Reactome R-ALL-194735. Name: 4C4MZYMOL [endoplasmic reticulum membrane] Reactome_ID: R-ALL-194735
- FDFT:Mg2_plus_ [endoplasmic_space_reticulum_space_lumen]: symbol s_id_layout_29; complex; initial 0; Reactome R-SSC-191320; Reactome R-DDI-191320; Reactome R-RNO-191320; Reactome R-HSA-191320; Reactome R-SCE-191320; Reactome R-SPO-191320; Reactome R-MMU-191320; CHEBI:18420. Name: FDFT:Mg2+ [endoplasmic reticulum membrane] Reactome_ID: R-SSC-191320, R-DDI-191320, R-RNO-191320, R-HSA-191320, R-SCE-191320, R-SPO-191320, R-MMU-191320, R-CFA-191320, R-XTR-191320, R-GGA-191320, R-BTA-191320
- SQOX [cytosol]: symbol s_id_layout_22; simple molecule; initial 0; CHEBI:15441; Reactome R-ALL-191309. Name: SQOX [cytosol] Reactome_ID: R-ALL-191309
- LTHSOL [endoplasmic_space_reticulum_space_lumen]: symbol s_id_layout_330; simple molecule; initial 0; CHEBI:17168; Reactome R-ALL-6807054. Name: LTHSOL [endoplasmic reticulum membrane] Reactome_ID: R-ALL-6807054
- PLPP6 [cytosol]: symbol s_id_layout_1426; protein; initial 0; Reactome R-MMU-8952144; Reactome R-DDI-8952144; Reactome R-SCE-8952144; Reactome R-RNO-8952144; Reactome R-DRE-8952144; Reactome R-CFA-8952144; Reactome R-GGA-8952144; Reactome R-DME-8952144. Name: PLPP6 [plasma membrane] Reactome_ID: R-MMU-8952144, R-DDI-8952144, R-SCE-8952144, R-RNO-8952144, R-DRE-8952144, R-CFA-8952144, R-GGA-8952144, R-DME-8952144, R-HSA-8952144, R-SSC-8952144, R-XTR-8952144, R-CEL-8952144, R-BTA-8952144
- SQLE:FAD [endoplasmic_space_reticulum_space_lumen]: symbol s_id_layout_25; complex; initial 0; Reactome R-DRE-191413; Reactome R-SCE-191413; Reactome R-RNO-191413; Reactome R-HSA-191413; Reactome R-SSC-191413; CHEBI:57692; Reactome R-GGA-191413; Reactome R-BTA-191413. Name: SQLE:FAD [endoplasmic reticulum membrane] Reactome_ID: R-DRE-191413, R-SCE-191413, R-RNO-191413, R-HSA-191413, R-SSC-191413, R-GGA-191413, R-BTA-191413, R-MMU-191413, R-CFA-191413, R-XTR-191413, R-SPO-191413, R-DDI-191413
- SREBP1,2 [endoplasmic_space_reticulum_space_lumen]: symbol s_id_layout_2220; complex; initial 0; Reactome R-GGA-9756546; UniProt Q12772 SREBF2; UniProt P36956 SREBF1; Reactome R-RNO-9756546; Reactome R-SSC-9756546; Reactome R-MMU-9756546; Reactome R-BTA-9756546; Reactome R-DRE-9756546. Name: SREBP1,2 [endoplasmic reticulum membrane] Reactome_ID: R-GGA-9756546, R-RNO-9756546, R-SSC-9756546, R-MMU-9756546, R-BTA-9756546, R-DRE-9756546, R-CEL-1368141, R-CFA-9756546, R-HSA-9756546, R-XTR-9756546
- dh4MZYMOL [endoplasmic_space_reticulum_space_lumen]: symbol s_id_layout_156; simple molecule; initial 0; CHEBI:50593; Reactome R-ALL-194667. Name: dh4MZYMOL [endoplasmic reticulum membrane] Reactome_ID: R-ALL-194667
- GPP [cytosol]: symbol s_id_layout_23; simple molecule; initial 0; Reactome R-ALL-191409; CHEBI:17211. Name: GPP [cytosol] Reactome_ID: R-ALL-191409
- 4MZYMOL [endoplasmic_space_reticulum_space_lumen]: symbol s_id_layout_165; simple molecule; initial 0; CHEBI:63841; Reactome R-ALL-194723. Name: 4MZYMOL [endoplasmic reticulum membrane] Reactome_ID: R-ALL-194723
- MVA5PP [cytosol]: symbol s_id_layout_37; simple molecule; initial 0; Reactome R-ALL-191403; CHEBI:15899. Name: MVA5PP [cytosol] Reactome_ID: R-ALL-191403
- DESMOL [endoplasmic_space_reticulum_space_lumen]: symbol s_id_layout_277; simple molecule; initial 0; CHEBI:17737; Reactome R-ALL-196420. Name: DESMOL [endoplasmic reticulum membrane] Reactome_ID: R-ALL-196420
- holo_minus_GGPS1_space_hexamer [cytosol]: symbol s_id_layout_1875; complex; initial 0; Reactome R-HSA-981569; UniProt O95749 GGPS1; Reactome R-CFA-981569; Reactome R-BTA-981569; Reactome R-DDI-981569; Reactome R-SCE-981569; Reactome R-MMU-981569; Reactome R-GGA-981569. Name: holo-GGPS1 hexamer [cytosol] Reactome_ID: R-HSA-981569, R-CFA-981569, R-BTA-981569, R-DDI-981569, R-SCE-981569, R-MMU-981569, R-GGA-981569, R-XTR-981569, R-RNO-981569, R-DME-981569, R-SSC-981569
- TM7SF2 [endoplasmic_space_reticulum_space_lumen]: symbol s_id_layout_133; protein; initial 0; Reactome R-MMU-194710; Reactome R-SSC-194710; Reactome R-RNO-194710; Reactome R-SCE-194710; Reactome R-DRE-194710; UniProt O76062 TM7SF2; Reactome R-BTA-194710; Reactome R-DDI-194710. Name: TM7SF2 [endoplasmic reticulum membrane] Reactome_ID: R-MMU-194710, R-SSC-194710, R-RNO-194710, R-SCE-194710, R-DRE-194710, R-BTA-194710, R-DDI-194710, R-CFA-194710, R-DME-194710, R-SPO-194710, R-HSA-194710
- 24,25_minus_dhLAN [endoplasmic_space_reticulum_space_lumen]: symbol s_id_layout_2139; simple molecule; initial 0; Reactome R-ALL-1130708; CHEBI:28113. Name: 24,25-dhLAN [endoplasmic reticulum membrane] Reactome_ID: R-ALL-1130708
- ZYMONE [endoplasmic_space_reticulum_space_lumen]: symbol s_id_layout_187; simple molecule; initial 0; Reactome R-ALL-194661; CHEBI:52386. Name: ZYMONE [endoplasmic reticulum membrane] Reactome_ID: R-ALL-194661
- LAN [endoplasmic_space_reticulum_space_lumen]: symbol s_id_layout_64; simple molecule; initial 0; CHEBI:16521; Reactome R-ALL-194634. Name: LAN [endoplasmic reticulum membrane] Reactome_ID: R-ALL-194634

Reactions
1. Squalene 2,3-epoxide cyclizes, forming lanosterol: SQOX [cytosol] => LAN [endoplasmic_space_reticulum_space_lumen]
   catalyst: LSS [endoplasmic_space_reticulum_space_lumen]
   GO:0000250, EC 5.4.99.7, Reactome R-HSA-191366, PMID 5918048, PMID 8593458, PMID 14766201
2. holo-FDPS dimer binds NBPs: holo_minus_FDPS_space_dimer [cytosol] + NBPs [cytosol] => holo_minus_FDPS_space_dimer:NBPs [cytosol]
   Reactome R-HSA-9717841, PMID 18327899, PMID 21420384, PMID 30650219, PMID 11160603, PMID 20394422, PMID 18937434
3. 4-methylcholesta-8(9),24-dien-3beta-ol is oxidized to 4-carboxycholesta-8(9),24-dien-3beta-ol: NADPH [cytosol] + 4MZYMOL [endoplasmic_space_reticulum_space_lumen] + O2 [cytosol] + H_plus_ [cytosol] => NADP_plus_ [cytosol] + 4CZYMOL [endoplasmic_space_reticulum_space_lumen] + H2O [cytosol]
   catalyst: MSMO1 [endoplasmic_space_reticulum_space_lumen]
   GO:0000254, EC 1.14.18.9, Reactome R-HSA-194669, PMID 240818, PMID 7228857, PMID 8663358
4. 4,4-dimethylcholesta-8(9),14,24-trien-3beta-ol is reduced to 4,4-dimethylcholesta-8(9),24-dien-3beta-ol [LBR]: NADPH [nuclear_space_envelope] + 4,4DMCHtOL [nuclear_space_envelope] + H_plus_ [nuclear_space_envelope] => 14DMLANOL [nuclear_space_envelope] + NADP_plus_ [nuclear_space_envelope]
   catalyst: LBR [nuclear_space_envelope]
   Reactome R-HSA-194674, GO:0050613, EC 1.3.1.70, PMID 12618959, PMID 16784888, PMID 9878250
5. DHCR24 reduces ZYMOL to ZYMSTNL: NADPH [cytosol] + ZYMOL [endoplasmic_space_reticulum_space_lumen] + H_plus_ [cytosol] => NADP_plus_ [cytosol] + ZYMSTNL [endoplasmic_space_reticulum_space_lumen]
   catalyst: DHCR24 [endoplasmic_space_reticulum_space_lumen]
   Reactome R-HSA-6807064, GO:0050614, EC 1.3.1.72, PMID 26114596, PMID 11519011, PMID 14404284
6. DHCR7 reduces 7-dehydroCHOL to CHOL: NADPH [cytosol] + 7_minus_dehydroCHOL [endoplasmic_space_reticulum_space_lumen] + H_plus_ [cytosol] => CHOL [endoplasmic_space_reticulum_space_lumen] + NADP_plus_ [cytosol]
   catalyst: DHCR7 [endoplasmic_space_reticulum_space_lumen]
   Reactome R-HSA-6807055, EC 1.3.1.21, GO:0047598, PMID 26114596, PMID 9465114, PMID 14404284
7. FDPS dimer transfers IPPP to DMAPP: IPPP [cytosol] + DMAPP [cytosol] => PPi [cytosol] + GPP [cytosol]
   catalyst: holo_minus_FDPS_space_dimer [cytosol]
   EC 2.5.1.1, GO:0004161, Reactome R-HSA-191322, PMID 9741684, PMID 10026212, PMID 33246356, PMID 16684881
8. 4,4-dimethylcholesta-8(9),24-dien-3beta-ol is oxidized to 4-methyl,4-carboxycholesta-8(9),24-dien-3beta-ol: NADPH [cytosol] + O2 [cytosol] + H_plus_ [cytosol] + 4,4DMCHtOL [endoplasmic_space_reticulum_space_lumen] => NADP_plus_ [cytosol] + 4C4MZYMOL [endoplasmic_space_reticulum_space_lumen] + H2O [cytosol]
   catalyst: MSMO1 [endoplasmic_space_reticulum_space_lumen]
   GO:0000254, Reactome R-HSA-194641, EC 1.14.18.9, PMID 240818, PMID 7228857, PMID 8663358
9. MVD decarboxylates MVA5PP to IPPP: MVA5PP [cytosol] + ATP [cytosol] => IPPP [cytosol] + ADP [cytosol] + CO2 [cytosol] + Pi [cytosol]
   catalyst: MVD_space_dimer [cytosol]
   Reactome R-HSA-191414, GO:0004163, EC 4.1.1.33, PMID 8626466
10. Reduction of presqualene diphosphate to form squalene: NADPH [cytosol] + PSQPP [cytosol] + H_plus_ [cytosol] => NADP_plus_ [cytosol] + PPi [cytosol] + SQNE [cytosol]
   catalyst: FDFT:Mg2_plus_ [endoplasmic_space_reticulum_space_lumen]
   EC 2.5.1.21, Reactome R-HSA-191402, GO:0004310, PMID 10896663
11. Cholesta-5,7,24-trien-3beta-ol is reduced to desmosterol: NADPH [cytosol] + 7dhDESOL [endoplasmic_space_reticulum_space_lumen] + H_plus_ [cytosol] => DESMOL [endoplasmic_space_reticulum_space_lumen] + NADP_plus_ [cytosol]
   catalyst: DHCR7 [endoplasmic_space_reticulum_space_lumen]
   EC 1.3.1.21, GO:0047598, Reactome R-HSA-196402, PMID 9465114, PMID 10329655
12. ACAT2 condenses 2 Ac-CoA to form ACA-CoA: Ac_minus_CoA [cytosol] => ACA_minus_CoA [cytosol] + H2O [cytosol] + CoA_minus_SH [cytosol]
   catalyst: ACAT2_space_tetramer [cytosol]
   GO:0003985, Reactome R-HSA-8848215, EC 2.3.1.9, PMID 9380443, PMID 7911016
13. HMGCS1 condenses Ac-CoA and ACA-CoA to form bHMG-CoA: Ac_minus_CoA [cytosol] + ACA_minus_CoA [cytosol] + H2O [cytosol] => bHMG_minus_CoA [cytosol] + H_plus_ [cytosol] + CoA_minus_SH [cytosol]
   catalyst: HMGCS1 [cytosol]
   EC 2.3.3.10, GO:0004421, Reactome R-HSA-191323, PMID 7913309
14. Mevalonate is phosphorylated to mevalonate-5-phosphate: MVA [cytosol] + ATP [cytosol] => MVA5P [cytosol] + ADP [cytosol]
   catalyst: MVK_space_dimer [cytosol]
   Reactome R-HSA-191380, EC 2.7.1.36, GO:0004496, PMID 14730012, PMID 1377680, PMID 11111075
15. Cholesta-7,24-dien-3beta-ol is desaturated to form cholesta-5,7,24-trien-3beta-ol: NADPH [cytosol] + CHdOL [endoplasmic_space_reticulum_space_lumen] + O2 [cytosol] + H_plus_ [cytosol] => 7dhDESOL [endoplasmic_space_reticulum_space_lumen] + NADP_plus_ [cytosol] + H2O [cytosol]
   catalyst: SC5D [endoplasmic_space_reticulum_space_lumen]
   GO:0000248, Reactome R-HSA-195664, PMID 12189593, PMID 12812989, PMID 3997841
16. Zymosterol is isomerized to cholesta-7,24-dien-3beta-ol: ZYMOL [endoplasmic_space_reticulum_space_lumen] => CHdOL [endoplasmic_space_reticulum_space_lumen]
   catalyst: EBP [endoplasmic_space_reticulum_space_lumen]
   GO:0004769, Reactome R-HSA-195690, EC 5.3.3.1, PMID 10391219, PMID 2422166, PMID 10391218
17. GGPS1 hexamer transfers IPPP to GPP: IPPP [cytosol] + GPP [cytosol] => FAPP [cytosol] + PPi [cytosol]
   catalyst: holo_minus_GGPS1_space_hexamer [cytosol]
   GO:0004337, EC 2.5.1.10, Reactome R-HSA-9717830, PMID 9741684, PMID 10026212, PMID 16684881
18. FDPS dimer transfers IPPP to GPP: IPPP [cytosol] + GPP [cytosol] => FAPP [cytosol] + PPi [cytosol]
   catalyst: holo_minus_FDPS_space_dimer [cytosol]
   GO:0004337, EC 2.5.1.10, Reactome R-HSA-191303, PMID 9741684, PMID 10026212, PMID 16684881
19. 4-carboxycholesta-8(9),24-dien-3beta-ol is decarboxylated and oxidized to form cholesta-8(9),24-dien-3-one (zymosterone): 4CZYMOL [endoplasmic_space_reticulum_space_lumen] + NAD_plus_ [cytosol] => ZYMONE [endoplasmic_space_reticulum_space_lumen] + CO2 [cytosol] + H_plus_ [cytosol] + NADH [cytosol]
   catalyst: NSDHL [endoplasmic_space_reticulum_space_lumen]
   EC 1.1.1.170, GO:0000252, Reactome R-HSA-194718, PMID 4401584, PMID 10710235, PMID 14506130
20. 4-methyl,4-carboxycholesta-8(9),24-dien-3beta-ol is decarboxylated and oxidized to form 4-methylcholesta-8(9),24-dien-3-one: 4C4MZYMOL [endoplasmic_space_reticulum_space_lumen] + NAD_plus_ [cytosol] => dh4MZYMOL [endoplasmic_space_reticulum_space_lumen] + CO2 [cytosol] + H_plus_ [cytosol] + NADH [cytosol]
   catalyst: NSDHL [endoplasmic_space_reticulum_space_lumen]
   EC 1.1.1.170, GO:0000252, Reactome R-HSA-194642, PMID 4401584, PMID 10710235, PMID 14506130
21. 4-methylcholesta-8(9),24-dien-3-one is reduced to 4-methylcholesta-8(9),24-dien-3beta-ol: NADPH [cytosol] + dh4MZYMOL [endoplasmic_space_reticulum_space_lumen] + H_plus_ [cytosol] => NADP_plus_ [cytosol] + 4MZYMOL [endoplasmic_space_reticulum_space_lumen]
   catalyst: HSD17B7 [endoplasmic_space_reticulum_space_lumen]
   GO:0000253, EC 1.1.1.270, Reactome R-HSA-194689, PMID 12829805, PMID 11969204
22. Zymosterone (cholesta-8(9),24-dien-3-one) is reduced to zymosterol (cholesta-8(9),24-dien-3beta-ol): NADPH [cytosol] + ZYMONE [endoplasmic_space_reticulum_space_lumen] + H_plus_ [cytosol] => ZYMOL [endoplasmic_space_reticulum_space_lumen] + NADP_plus_ [cytosol]
   catalyst: HSD17B7 [endoplasmic_space_reticulum_space_lumen]
   GO:0000253, EC 1.1.1.270, Reactome R-HSA-194632, PMID 12829805, PMID 11969204
23. SC5D desaturates LTHSOL to 7-dehydroCHOL: NADPH [cytosol] + LTHSOL [endoplasmic_space_reticulum_space_lumen] + O2 [cytosol] + H_plus_ [cytosol] => NADP_plus_ [cytosol] + 7_minus_dehydroCHOL [endoplasmic_space_reticulum_space_lumen] + H2O [cytosol]
   catalyst: SC5D [endoplasmic_space_reticulum_space_lumen]
   Reactome R-HSA-6807053, GO:0000248, PMID 26114596, PMID 12189593, PMID 12812989, PMID 14404284
24. HMGCR dimer reduces bHMG-CoA to MVA: NADPH [cytosol] + bHMG_minus_CoA [cytosol] + H_plus_ [cytosol] => NADP_plus_ [cytosol] + MVA [cytosol] + CoA_minus_SH [cytosol]
   catalyst: HMGCR_space_dimer [endoplasmic_space_reticulum_space_lumen]
   Reactome R-HSA-191352, GO:0004420, EC 1.1.1.34, PMID 10698924, PMID 1967820
25. Isopentenyl pyrophosphate rearranges to dimethylallyl pyrophosphate: IPPP [cytosol] => DMAPP [cytosol]
   catalyst: IDI1_space_or_space_2 [cytosol]
   Reactome R-HSA-191382, GO:0004452, EC 5.3.3.2, PMID 8806705
26. HMGCR dimer binds statins: HMGCR_space_dimer [endoplasmic_space_reticulum_space_lumen] + statins [cytosol] => HMGCR_space_dimer:statins [endoplasmic_space_reticulum_space_lumen]
   Reactome R-HSA-9705584, PMID 16128575, PMID 32859023, PMID 11349148, PMID 12486413
27. DHCR24 reduces LAN to 24,25-dhLAN: NADPH [cytosol] + LAN [endoplasmic_space_reticulum_space_lumen] + H_plus_ [cytosol] => NADP_plus_ [cytosol] + 24,25_minus_dhLAN [endoplasmic_space_reticulum_space_lumen]
   catalyst: DHCR24 [endoplasmic_space_reticulum_space_lumen]
   stimulator: SREBP1,2 [endoplasmic_space_reticulum_space_lumen]
   Reactome R-HSA-9755937, GO:0050614, EC 1.3.1.72, PMID 24095826, PMID 23050906, PMID 14404284
28. CYP51A1 demethylates LNSOL: NADPH [cytosol] + LAN [endoplasmic_space_reticulum_space_lumen] + O2 [cytosol] + H_plus_ [cytosol] => NADP_plus_ [cytosol] + HCOOH [cytosol] + 4,4DMCHtOL [endoplasmic_space_reticulum_space_lumen] + H2O [cytosol]
   catalyst: CYP51A1 [endoplasmic_space_reticulum_space_lumen]
   EC 1.14.14.154, GO:0008398, Reactome R-HSA-194678, PMID 2007571, PMID 20149798, PMID 8619637, PMID 3771545, PMID 11969204
29. GGPS1 hexamer transfers IPPP to DMAPP: IPPP [cytosol] + DMAPP [cytosol] => PPi [cytosol] + GPP [cytosol]
   catalyst: holo_minus_GGPS1_space_hexamer [cytosol]
   Reactome R-HSA-9717834, EC 2.5.1.1, GO:0004161, PMID 9741684, PMID 10026212, PMID 33246356, PMID 16684881
30. Reduction of desmosterol to cholesterol: NADPH [cytosol] + DESMOL [endoplasmic_space_reticulum_space_lumen] + H_plus_ [cytosol] => CHOL [endoplasmic_space_reticulum_space_lumen] + NADP_plus_ [cytosol]
   catalyst: DHCR24 [endoplasmic_space_reticulum_space_lumen]
   Reactome R-HSA-196417, GO:0050614, EC 1.3.1.72, PMID 11519011
31. Squalene is oxidized to its epoxide: NADPH [cytosol] + O2 [cytosol] + SQLE:FAD [endoplasmic_space_reticulum_space_lumen] + SQNE [cytosol] => SQOX [cytosol] + NADP_plus_ [cytosol] + H2O [cytosol]
   catalyst: SQLE:FAD [endoplasmic_space_reticulum_space_lumen]
   GO:0004506, Reactome R-HSA-191299, EC 1.14.14.17, PMID 10666321
32. EBP isomerizes ZYMSTNL to LTHSOL: ZYMSTNL [endoplasmic_space_reticulum_space_lumen] => LTHSOL [endoplasmic_space_reticulum_space_lumen]
   catalyst: EBP [endoplasmic_space_reticulum_space_lumen]
   GO:0004769, Reactome R-HSA-6807052, EC 5.3.3.1, PMID 26114596, PMID 10391219, PMID 10391218, PMID 14404284
33. ARV1 transports CHOL from ER membrane to plasma membrane: CHOL [endoplasmic_space_reticulum_space_lumen] => CHOL [endoplasmic_space_reticulum_space_lumen]
   catalyst: ARV1 [endoplasmic_space_reticulum_space_lumen]
   Reactome R-HSA-5250531, GO:0015248, PMID 12145310, PMID 11063737
34. Phospholipid phosphatase 6 hydrolyses Presqualene diphosphate to presqualene monophosphate: PSQPP [cytosol] + H2O [cytosol] => presqualene_space_monophosphate [cytosol] + Pi [cytosol]
   catalyst: PLPP6 [cytosol]
   EC 3, Reactome R-HSA-8952137, GO:0016787, PMID 16464866
35. Mevalonate-5-phosphate is further phosphorylated.: MVA5P [cytosol] + ATP [cytosol] => MVA5PP [cytosol] + ADP [cytosol]
   catalyst: PMVK [cytosol]
   EC 2.7.4.2, Reactome R-HSA-191422, GO:0004631, PMID 16519518, PMID 14729858
36. Two FPP molecules dimerize to form presqualene diphosphate: FAPP [cytosol] => PSQPP [cytosol] + PPi [cytosol]
   catalyst: FDFT:Mg2_plus_ [endoplasmic_space_reticulum_space_lumen]
   Reactome R-HSA-191405, EC 2.5.1.21, GO:0004310, PMID 10896663
37. 4,4-dimethylcholesta-8(9),14,24-trien-3beta-ol is reduced to 4,4-dimethylcholesta-8(9),24-dien-3beta-ol [TM7SF2]: NADPH [cytosol] + H_plus_ [cytosol] + 4,4DMCHtOL [endoplasmic_space_reticulum_space_lumen] => NADP_plus_ [cytosol] + 14DMLANOL [endoplasmic_space_reticulum_space_lumen]
   catalyst: TM7SF2 [endoplasmic_space_reticulum_space_lumen]
   Reactome R-HSA-194698, GO:0050613, EC 1.3.1.70, PMID 12618959, PMID 16784888